MNXR199614: reaction in the MetaNetX namespace

Reaction: trimethylamine (MNXM1094294) + (2E)-butenoyl-CoA (MNXM1363936) = 4-(trimethylamino)butanoyl-CoA (MNXM738399)
Mass and charge balanced.
Compounds:
- trimethylamine (MNXM1094294; chebi:58389), C3H10N, charge 1, SMILES C[NH+](C)C
- (2E)-butenoyl-CoA (MNXM1363936; chebi:57332), C25H36N7O17P3S, charge -4, SMILES C/C=C/C(=O)SCCNC(=O)CCNC(=O)[C@H](O)C(C)(C)COP(=O)([O-])OP(=O)([O-])OC[C@H]1O[C@@H](N2C=NC3=C2N=CN=C3N)[C@H](O)[C@@H]1OP(=O)([O-])[O-]
- 4-(trimethylamino)butanoyl-CoA (MNXM738399; chebi:61513), C28H46N8O17P3S, charge -3, SMILES CC(C)(COP(=O)([O-])OP(=O)([O-])OC[C@H]1O[C@@H](N2C=NC3=C2N=CN=C3N)[C@H](O)[C@@H]1OP(=O)([O-])[O-])[C@@H](O)C(=O)NCCC(=O)NCCSC(=O)CCC[N+](C)(C)C
EC numbers: 4.3.99.M6

The same reaction in each source database:
- MetaCyc RXN-22879: gamma-butyrobetainyl-CoA => crotonyl-CoA + trimethylamine
